A pathway in Homo sapiens.

How the pathway is wired (the order is not curated; it follows the arrows of the diagram):
1. Glucose -> SLC2A1
2. Glucose -> IL6
3. SLC2A1 -> GCG
4. GCG drives transcription or translation of GLP-1
5. GLP-1 -> GLP1R (dashed line)
6. GLP1R -> INS
7. INS drives transcription or translation of Insulin
8. INS -> Proliferation
9. IL6 -> IL6R
10. IL6R -> GCG
11. (Metabolic stress, Systematic inflammation, Exercise, Hyperglycemia, Obesity, Diabetes) -> IL6
12. Glucose -> SLC2A2
13. SLC2A2 -> INS

Members (7): INS, GLP1R, GCG, IL6, IL6R, SLC2A1, SLC2A2

Compounds: Glucose

This is the pathway: GLP-1 in pancreatic islet cells
Organism: Homo sapiens. WikiPathways WP5447.
Classified as: facilitative sugar transporter mediated glucose transport pathway; insulin secretion pathway; insulin secreting cell; glucagon-like peptide-1 biosynthetic pathway; type B pancreatic cell; pancreatic A cell; signaling pathway

Factors in GLP-1 production in pancreatic alpha cells, and the hypothetical function of resulting GLP-1 in pancreatic beta cells.  Glucagon-like peptide-1 (GLP-1) is a short protein that suppresses feeding and helps manage glucose levels in diabetes.  It is encoded by the GCG gene.  Based on Figure 3 in https://www.ncbi.nlm.nih.gov/pmc/articles/PMC9190119.

Diagram labels: Pancreatic islet; Alpha cell; Beta cell
References:
- Davis EM et al. (2020) Glucagon-like peptide-1: Actions and influence on pancreatic hormone function Comprehensive Physiology. PMID 32163198